Reaction: (E)-4-coumaroyl-CoA + kaempferol 3-O-beta-D-glucoside + H(+) = tribuloside + CoA
Mass and charge balanced.

The same reaction in each source database:
- MetaCyc: kaempferol 3-O-beta-D-glucoside + (E)-4-coumaroyl-CoA + H+ => CPD-14976 + coenzyme A
- ModelSEED: 4-Coumaroyl-CoA + Kaempferol 3-O-glucoside = CoA + Tribuloside

Names: kaempferol 3-glucoside 6"-O-coumaroyltransferase
EC numbers: 2.3.1
Source identifiers: MetaCyc RXN-13950, ModelSEED rxn47948
MetaNetX MNXR143904
